MNXR95545: GlcNAc-anhMurNAc tripeptide transport in via proton symport (periplasm)

Reaction: PMF (MNXM01) [side 1] + N-Acetyl-D-glucosamine(anhydrous)N-Acetylmuramyl-tripeptide (MNXM63489) [side 1] = PMF (MNXM01) [side 2] + N-Acetyl-D-glucosamine(anhydrous)N-Acetylmuramyl-tripeptide (MNXM63489) [side 2]
Mass and charge balanced. Transport between compartments.
Compounds:
- PMF (MNXM01; mnx:PMF), H, charge 1, SMILES [H+]
- N-Acetyl-D-glucosamine(anhydrous)N-Acetylmuramyl-tripeptide (MNXM63489; biggM:anhgm3p), C34H52N6O19, charge -2, SMILES CC(=O)NC1=COC(CO)C(OC2OC(CO)C(O)C(O)C2NC(C)=O)C1OC(C)C(=O)NC(C)C(=O)NC(CCC(=O)[O-])C(=O)NC(CCCC([NH3+])C(=O)[O-])C(=O)[O-]

The same reaction in each source database:
- BiGG AGM3Pt2pp (GlcNAc-anhMurNAc tripeptide transport in via proton symport (periplasm)): N-Acetyl-D-glucosamine(anhydrous)N-Acetylmuramyl-tripeptide [cytosol] + H+ [cytosol] = N-Acetyl-D-glucosamine(anhydrous)N-Acetylmuramyl-tripeptide [periplasm] + H+ [periplasm]
- ModelSEED rxn08075 (GlcNAc-anhMurNAc tripeptide transport in via proton symport (periplasm); AGM3Pt2pp; GlcNAc-anhMurNAc tripeptide transport in via proton symport): H+ [outside] + N-Acetyl-D-glucosamine(anhydrous)N-Acetylmuramyl-tripeptide [outside] = H+ [inside] + N-Acetyl-D-glucosamine(anhydrous)N-Acetylmuramyl-tripeptide [inside]
